# O1a-O2b:*-P1b:C1c-C1c
KEGG reaction class RC00428 (atom-type changes at the reaction centre, the different atoms and the matched atoms)

Substrate-product pairs
- (2R)-O-Phospho-3-sulfolactate / (2R)-3-Sulfolactate
- 3-Phospho-D-glycerate / 2,3-Bisphospho-D-glycerate
- Rifampicin / 21-Phosphorifampicin
- (10S)-Juvenile hormone III diol / (10S)-Juvenile hormone III diol phosphate
- Myosin heavy chain / Myosin heavy-chain phosphate
- 3-(ADP)-glycerate / 3-(ADP)-2-phosphoglycerate
- Coenzyme B / 7-Mercaptoheptanoylthreonine
- Glycerol / Glycerol 2-phosphate
- Adenosyl cobinamide / Adenosyl cobinamide phosphate
- KDO2-lipid IVA / PEtN-KDO2-lipid IV(A)
- L-Threonine / L-Threonine O-3-phosphate
- 5-Phosphooxy-L-lysine / L-Hydroxylysine
- D-Glycerate / 2-Phospho-D-glycerate
- (9S,10S)-9,10-Dihydroxyoctadecanoate / (9S,10S)-10-Hydroxy-9-(phosphonooxy)octadecanoate
- KDO2-lipid A / PEtN-KDO2-lipid A
- [Protein]-L-threonine / [Protein]-FMN-L-Threonine

Reactions
- (2R)-O-Phospho-3-sulfolactate + H2O <=> (2R)-3-Sulfolactate + Orthophosphate (R05789)
- 2,3-Bisphospho-D-glycerate + Protein histidine <=> 3-Phospho-D-glycerate + Protein N(tau)-phospho-L-histidine (R01516)
- ATP + Rifampicin + H2O <=> AMP + 21-Phosphorifampicin + Orthophosphate (R11964)
- (10S)-Juvenile hormone III diol + ATP <=> (10S)-Juvenile hormone III diol phosphate + ADP (R08154)
- ATP + Myosin heavy chain <=> ADP + Myosin heavy-chain phosphate (R04023)
- 3-(ADP)-2-phosphoglycerate + H2O <=> 3-(ADP)-glycerate + Orthophosphate (R03969)
- 7-Mercaptoheptanoylthreonine + ATP <=> Coenzyme B + ADP (R08217)
- Glycerol 2-phosphate + H2O <=> Glycerol + Orthophosphate (R01043)
- Adenosyl cobinamide + GTP <=> Adenosyl cobinamide phosphate + GDP (R06558)
- Phosphatidylethanolamine + KDO2-lipid IVA <=> 1,2-Diacyl-sn-glycerol + PEtN-KDO2-lipid IV(A) (R11205)
- L-Threonine + ATP <=> L-Threonine O-3-phosphate + ADP (R06531)
- GTP + L-Hydroxylysine <=> GDP + 5-Phosphooxy-L-lysine (R03378)
- D-Glycerate + ATP <=> 2-Phospho-D-glycerate + ADP (R08572)
- 2-Phospho-D-glycerate + H2O <=> D-Glycerate + Orthophosphate (R01748)
- (9S,10S)-10-Hydroxy-9-(phosphonooxy)octadecanoate + H2O <=> (9S,10S)-9,10-Dihydroxyoctadecanoate + Orthophosphate (R07582)
- Phosphatidylethanolamine + KDO2-lipid A <=> 1,2-Diacyl-sn-glycerol + PEtN-KDO2-lipid A (R11204)
- FAD + [Protein]-L-threonine <=> [Protein]-FMN-L-Threonine + AMP (R10613)
- Adenosyl cobinamide + ATP <=> Adenosyl cobinamide phosphate + ADP (R05221)

Pathways
- Glycolysis / Gluconeogenesis (rn00010)
- Pentose phosphate pathway (rn00030)
- Glycine, serine and threonine metabolism (rn00260)
- Lysine degradation (rn00310)
- Lipopolysaccharide biosynthesis (rn00540)
- Glycerolipid metabolism (rn00561)
- Glyoxylate and dicarboxylate metabolism (rn00630)
- Methane metabolism (rn00680)
- Porphyrin metabolism (rn00860)
- Insect hormone biosynthesis (rn00981)
- Metabolic pathways (rn01100)
- Biosynthesis of secondary metabolites (rn01110)
- Microbial metabolism in diverse environments (rn01120)
- Carbon metabolism (rn01200)
- Biosynthesis of cofactors (rn01240)

Orthologs
- glycerate 2-kinase [EC:2.7.1.165] (K00865)
- bisphosphoglycerate/phosphoglycerate mutase [EC:5.4.2.4 5.4.2.11] (K01837)
- adenosylcobinamide kinase / adenosylcobinamide-phosphate guanylyltransferase [EC:2.7.1.156 2.7.7.62] (K02231)
- 2-phosphosulfolactate phosphatase [EC:3.1.3.71] (K05979)
- glycerate 2-kinase [EC:2.7.1.165] (K11529)
- KDO II ethanolaminephosphotransferase [EC:2.7.8.42] (K12975)
- juvenile hormone diol kinase (K15825)
- L-threonine kinase [EC:2.7.1.177] (K16651)
- hydroxylysine kinase [EC:2.7.1.81] (K18201)
- rifampicin phosphotransferase [EC:2.7.9.6] (K22579)
